Glycan: (D/LHep)2 (Gal)2 (GalNAc)1 (Glc)1 (GlcNAc)2 (Kdo)1
KEGG glycan G05314

## Properties
  Mass: 1718.5
  Composition: (D/LHep)2 (Gal)2 (GalNAc)1 (Glc)1 (GlcNAc)2 (Kdo)1

## Cross-references
  CCSD
  GlyTouCan: G86942IU
  JCGGDB: JCGG-STR011571
